Pathway: 7,8-dihydroneopterin triphosphate biosynthesis
Organism: Pseudomonas syringae pv. syringae (strain B728a)

Class: Cofactor biosynthesis

Sub-pathway: 7,8-dihydroneopterin triphosphate from GTP
Step 1 of 1: GTP cyclohydrolase FolE2, gene folE2 (Psyr_2269), UniProt Q4ZU60, EC 3.5.4.16
  GTP + H2O = 7,8-dihydroneopterin 3'-triphosphate + formate + H(+) [RHEA:17473]
  Function: Converts GTP to 7,8-dihydroneopterin triphosphate.
  Evidence for the pathway: by sequence model
